SynGO synapse annotation of Plxna4
GO-CAM causal activity model. Organism: Mus musculus.
Rationale: [Fig.1: "Effects of Sema3A or Sema7A knockdown in Purkinje cells on climbing fiber synapse elimination in olivo-cerebellar cocultures." Fig.2: "Postsynaptic Sema3A and Sema7A have opposite effects on climbing fiber synapse elimination in vivo."] Fig.4: "Sema3A and Sema7A regulate synapse elimination through their receptors on climbing fibers.". Experimental description: - "Retrograde semaphorin signaling regulates synapse elimination in the developing mouse brain"

Annotated activities:
1. activity of Plxna4 [RNAi, patch-clamp recording: PMID 24831527]
   part of: maintenance of synapse structure (occurs in cerebellar climbing fiber to Purkinje cell synapse) [PMID 24831527]

Gene products: Plxna4